Reaction: 2-hydroxypentanoate + O2 = 2-oxopentanoate + H2O2
Mass and charge balanced.

The same reaction in each source database:
- SABIO-RK: O2 + 2-Hydroxyvalerate = H2O2 + 2-Oxopentanoate

Names: (S)-2-hydroxy-acid oxidase
EC numbers: 1.1.3.15 ((S)-2-hydroxy-acid oxidase)
Source identifiers: SABIO-RK 8052
MetaNetX MNXR133656
